Pathway: L-leucine biosynthesis
Organism: Listeria monocytogenes serotype 4a (strain HCC23)

Class: Amino-acid biosynthesis

Sub-pathway: L-leucine from 3-methyl-2-oxobutanoate
Step 1 of 4: 2-isopropylmalate synthase, gene leuA (LMHCC_0573), UniProt B8DBU4, EC 2.3.3.13
  3-methyl-2-oxobutanoate + acetyl-CoA + H2O = (2S)-2-isopropylmalate + CoA + H(+) [RHEA:21524]
  Cofactors: Mn(2+)
  Location: Cytoplasm
  Evidence for the pathway: by sequence model
Step 2 of 4: 3-isopropylmalate dehydratase large subunit, gene leuC (LMHCC_0571), UniProt B8DBU2, EC 4.2.1.33
  (2R,3S)-3-isopropylmalate = (2S)-2-isopropylmalate [RHEA:32287]
  Cofactors: [4Fe-4S] cluster
  Function: Catalyzes the isomerization between 2-isopropylmalate and 3-isopropylmalate, via the formation of 2-isopropylmaleate.
  Evidence for the pathway: by sequence model
Step 2 of 4: 3-isopropylmalate dehydratase small subunit, gene leuD (LMHCC_0570), UniProt B8DBU1, EC 4.2.1.33
  (2R,3S)-3-isopropylmalate = (2S)-2-isopropylmalate [RHEA:32287]
  Function: Catalyzes the isomerization between 2-isopropylmalate and 3-isopropylmalate, via the formation of 2-isopropylmaleate.
  Evidence for the pathway: by sequence model
